Relations of Homo sapiens ZNF674-AS1 in Comparative Toxicogenomics Database, through Pathway Commons
This database curates links between chemicals and genes. Its gene-to-gene pairs are inferred by rule, often only because both genes are linked to the same chemical, so the cited papers may not show a direct effect.

ZNF674-AS1 has its expression controlled by NOG [PMID 27188386].
ZNF674-AS1 is affected by benzo[a]pyrene [PMID 27901495]; bisphenol A [PMID 31715268]; cisplatin [PMID 27392435, 27594783]; dorsomorphin [PMID 27188386]; fipronil [PMID 28991164]; mercury dibromide [PMID 27188386]; sunitinib [PMID 31533062]; valproic acid [PMID 24383497, 24935251, 26272509, 27188386, 28001369].